PIK3CA: pathway-derived functional interactions
Reactome functional interaction network. Organism: Homo sapiens.

- PIK3CA acts on [activation, catalysis] AKT1.
- PIK3CA acts on [activation, inhibition, same complex, shared input] GAB1.
- PIK3CA acts on [activation, inhibition] RHOA.
- PIK3CA acts on [activation, same complex, shared input] STAT3.
- PIK3CA acts on [activation, same reaction] PDPK1.
- PIK3CA acts on [activation, shared input] NFKB1, RELA.
- PIK3CA acts on [activation] ARF6, BTK, CDK4, CRK, DAPP1, MAP2K1, MAP2K2, MDM2, MTOR, MYC, PRKCD, PRKCZ, PXN, SGMS1, SMPD1, SP1, TRPV1, UGCG.
- PIK3CA acts on [catalysis] AKT2.
- PIK3CA acts on and is acted on by [activation, catalysis, same complex, shared input] PTK2.
- PIK3CA acts on and is acted on by [activation, same complex, same reaction, shared input] JAK2.
- PIK3CA acts on and is acted on by [activation, same complex, shared input] NGF, NTRK1.
- PIK3CA acts on and is acted on by [activation] BCAR1, CDC42, RPS6KB1, VAV1, VAV2.
- PIK3CA acts on and is inhibited (-) by [activation, inhibition, same complex, shared input] RAC1.
- PIK3CA acts on and is inhibited (-) by [activation, inhibition] PTEN.
- PIK3CA is acted on by [activation, catalysis] CD80.
- PIK3CA is acted on by [activation, same complex, same reaction, shared input] GDNF, GFRA1, HRAS, LYN, RET, SRC.
- PIK3CA is acted on by [activation, same complex, shared input] AGAP2, ANGPT1, CBL, CSF2RB, CTNNB1, EGF, FCGR3A, FLT4, FRS2, FYN, GRB2, HGF, IL1RAP, IL2, IL2RA, IL2RB, IL2RG, IL3, IL3RA, IL5, IL5RA, IRS1, IRS2, ITGA6, JAK1, JAK3, KDR, KIT, KITLG, LCK, MET, NTF3, NTRK3, PDGFB, PDGFRA, PDGFRB, PTPN11, SHC1, SOS1, SYK, TEK, YWHAZ.
- PIK3CA is acted on by [activation, same reaction] CD79A, CD79B, IL12B, IL12RB1, IL23A, IL23R, TYK2.
- PIK3CA is acted on by [activation, shared input] ITGB4.
- PIK3CA is acted on by [activation] ACTN1, ACTN3, AFDN, AGTR2, ANGPT2, ARF1, CAPN1, CD28, CDH1, CDH2, CDKN2A, CRKL, CSK, CTNNA1, CTNND1, DKFZP666O0110, DLG1, EFNB1, EFNB2, ELE1-RET, EPHB1, EPHB2, EPHB4, F11R, FCER1A, FCER1G, FCERI, FES, FLT1, GH1, GHR, GNAI1, GNGT1, IFNG, IFNGR1, IGF-I, IGF1, IGF1R, IGHE, IL1RL1, IL33, IL4, IL4R, INS, INSR, IRAK1, IRAK4, ITGAV, ITGB1, ITGB3, JUP, KIT-LIGAND, MPL, MS4A2, MYD88, NECTIN3, NGFR, NR3C1, NTN1, PGF, PTPN6, RAP1A, RAP1B, S1PR1, SDC2, SHANK3, THPO, TRAF6, UNC5B, VCL, VEGF, VEGFC, VEGFD, VEGFR1.
- PIK3CA is acted on by [catalysis] PTK2B, RIPK1, TRADD, TRAF2.
- PIK3CA is acted on by [expression control] FOXA1, GATA2.
- PIK3CA is functionally linked, without direction, to [same complex, same reaction, shared input] BDNF.
- PIK3CA is functionally linked, without direction, to [same complex, shared input] ALK, ALKAL1, ALKAL2, AR, AREG, ARTN, AXL, B2M, BCR, BTC, CD19, CD247, CD2AP, CD3G, CDC37, CDH5, CEP43, CLIP1, CLTC, CNTRL, CSF1, CSF1R, CSF2, CSF2RA, CUX1, DAB1, DCTN1, EFNA1, EGFR, EML4, EPGN, EPHA2, EPO, EPOR, ERBB2, ERBB3, ERBB4, EREG, ERLIN2, ESR1, ETV6, FCGR1A, FCGR2A, FGF1, FGF10, FGF16, FGF17, FGF18, FGF19, FGF2, FGF20, FGF22, FGF23, FGF3, FGF4, FGF5, FGF6, FGF7, FGF8, FGF9, FGFR1, FGFR1OP2, FGFR2, FGFR3, FGFR4, FLT3, FLT3LG, FN1, GAB2, GAB3, GFRA2, GFRA3, GFRA4, GNA11, GNA14, GNA15, GNAQ, GNB1, GNG2, GOLGB1, GRAP2, GRB10, GSN, HBEGF, HCK, HLA-E, HSP90AA1, IGHG1, IGHG2, IGHG3, IGHG4, IGHV, IGHV1-2, IGHV1-46, IGHV1-69, IGHV2-5, IGHV2-70, IGHV3-11, IGHV3-13, IGHV3-23, IGHV3-30, IGHV3-33, IGHV3-48, IGHV3-53, IGHV3-7, IGHV3-9, IGHV4-34, IGHV4-39, IGHV4-59, IGHV7-81, IGKC, IGKV1-12, IGKV1-16, IGKV1-17, IGKV1-33, IGKV1-39, IGKV1-5, IGKV1D-12, IGKV1D-16, IGKV2-29, IGKV2-30, IGKV2D-28, IGKV2D-30, IGKV2D-40, IGKV3-11, IGKV3-15, IGKV3-20, IGKV3D-20, IGKV4-1, IGKV5-2, IGLC1, IGLC2, IGLC3, IGLC6, IGLC7, IGLV, IGLV1-40, IGLV1-44, IGLV1-47, IGLV1-51, IGLV2-11, IGLV2-14, IGLV2-23, IGLV2-8, IGLV3-1, IGLV3-19, IGLV3-21, IGLV3-25, IGLV3-27, IGLV6-57.
- PIK3CA is functionally linked, without direction, to [same complex, shared input] IGLV7-43, IL1B, IL1R1, IL34, INPP5D, INPPL1, KIF5B, KIRREL1, KL, KLB, KLRC2, KLRD1, KLRK1, KRAS, LAT2, LTK, NPHS1, NPM1, NRAS, NRG1, NRG2, NRG4, NRTN, NTF4, NTRK2, PDGFA, PECAM1, PELP1, PIK3R1, PLCG2, PSPN, RAC2, RELN, RHOG, SH2D2A, SPTBN1, STAT1, STRN, TGFA, THOC5, TRAT1, TREM2, TRIM24, TYROBP, V1-11, V1-13, V1-16, V1-20, V1-3, V1-5, V1-7, V1-9, V2-11, V2-15, V2-17, V2-19, V2-8, V3-2, V3-3, V3-4, V4-1, V4-2, V4-6, V5-1, V5-4, V5-6, VEGFA, VLDLR, YES1, ZMYM2.
- PIK3CA is functionally linked, without direction, to [same complex] PIK3R2, PIK3R3.
- PIK3CA is functionally linked, without direction, to [same reaction, shared input] PIK3C2B.
- PIK3CA is functionally linked, without direction, to [same reaction] CD2, RAF1, SMO.
- PIK3CA is functionally linked, without direction, to [shared input] EPB41L1, NFKBIA.
- PIK3CA is inhibited by (-) [inhibition] CDC25A, PTPN1, TP53, TP63, TP73.